Working model for cross-pathway regulation between competence and biofilm in B
Negative Interplay between Biofilm Formation and Competence in the Environmental Strains of Bacillus subtilis. Qianxuan She, et al. mSystems. 2020 Sep-Oct;5(5):e00539-20. PMC7470987, F1

Working model for cross-pathway regulation between competence and biofilm in B. subtilis. Competence development is initiated when the quorum-sensing (QS) peptide derived from ComX (ComX*) is sensed by a membrane histidine kinase ComP (). The response regulator ComA then activates an srfAA-AD operon and an embedded small gene, comS. The latter encodes a positive regulator, ComS, for the competence activator, ComK (). ComKON cells express late competence genes, which ultimately differentiate into competent cells ready for DNA uptake. Here, we propose that ComK simultaneously and negatively regulates the biofilm pathway by repressing the key biofilm regulatory gene sinI (shown as 1). SinI antagonizes the biofilm master repressor SinR to derepress genes for the biofilm matrix production (epsA-O, tapA, etc.). Negative regulation of sinI by ComK is expected to inhibit biofilm formation. SlrR is another antagonist of SinR that forms a double-negative loop with SinR. Under biofilm-inducing conditions, sinI is activated by the developmental master regulator Spo0A in response to sensory kinases (e.g., KinC) sensing various environmental signals. Here, we also propose that the biofilm regulator SlrR negatively regulates competence development through several distinct mechanisms. First, SlrR activates matrix production, which physically blocks sensing of the quorum-sensing peptide signal ComX* (shown as 4) (); second, SlrR-induced cell chaining may block DNA uptake since DNA uptake machinery was shown to be pole-localized (, ) (shown as 3); and third, SlrR negatively regulates the srfAA-AD operon and comS (shown as 2). Red arrows and blue lines represent positive and negative regulation, respectively. ComX*, a secreted QS peptide derived from ComX. Surfactin induces matrix production by a paracrine signaling mechanism ().
